Reaction: NAD+ + H2O + (R)-4-Dehydropantoate <-> NADH + H+ + (R)-3,3-Dimethylmalate (SABIO-RK)